Reaction: S-Dichlormethyl-glutathione + bromide = bromodichloromethane + glutathione
Not balanced or not checked.
Compounds:
- S-Dichlormethyl-glutathione (MNXM169061; sabiorkM:21230)
- bromide (MNXM740736; chebi:15858), Br, charge -1, SMILES [Br-]
- bromodichloromethane (MNXM44766; chebi:34591), CHBrCl2, charge 0, SMILES [H]C(Cl)(Cl)Br
- glutathione (MNXM490899; chebi:57925), C10H16N3O6S, charge -1, SMILES [NH3+][C@@H](CCC(=O)N[C@@H](CS)C(=O)NCC(=O)[O-])C(=O)[O-]

The same reaction in each source database:
- SABIO-RK: Reduced glutathione + Bromodichlormethane = Hydrobromic acid + S-Dichlormethyl-glutathione

Names: glutathione transferase
EC numbers: 2.5.1.18 (glutathione transferase)
Source identifiers: SABIO-RK 7153
MetaNetX MNXR133230
